# Plscr5, phospholipid scramblase family, member 5 (Macaca mulatta)

Lipid-related gene in the LIPID MAPS Proteome Database (LMP013600). Gene ID 501036. UniProt M0RA77.

Synonyms: RGD1564500;
Alternate names: phospholipid scramblase family member 5;
Map Location: 8q31
Domains: Scramblase; Tubby C-terminal-like domain